sodium arsenite
Cricetulus griseus, Comparative Toxicogenomics Database, MeSH C017947

Sodium arsenite binds to protein:
- HSPB1, LGALS1, RCN3 (PMID 22422341)

Sodium arsenite results in increased expression of mRNA alternative form:
- HSPA8 (PMID 11892989)

Interactions in context:
- GSTP1 protein results in increased transport of sodium arsenite (PMID 12519079)

Effects on cell and tissue processes:
- sodium arsenite results in decreased C-5 methylation of cytosine, in Lung, Fibroblasts, Cell Line (PMID 26581878)
- sodium arsenite results in increased DNA hypomethylation, in Lung, Fibroblasts, Cell Line (PMID 26581878)
